CAPZA2 (capping protein (actin filament) muscle Z-line, alpha 2)
Signalling relations curated in SPIKE. Organism: Homo sapiens.

Interacts with: TWF2 (Y2H) [PMID 17145710, 17353931]; APC (Y2H) [PMID 17145710]